Reaction: 5alpha-cholest-8-en-3beta-ol + O2 + NADPH = NADP(+) + 7-dehydrocholesterol
Not balanced or not checked.

The same reaction in each source database:
- ModelSEED: NADPH + O2 + Zymostenol = NADP + Provitamin D3

Names: RXN66-322-(NADP); reac_1257

Source identifiers: ModelSEED rxn31048
MetaNetX MNXR179609
